A compound

Properties
* Formula: (C6H11O7)2. Cu
* Exact mass: 453.0306
* Mol weight: 453.84

Name of this compound: Copper gluconate
KEGG compound C12278

Comment
* Same as: D02395

Cross-references
* CAS: 527-09-3
* PubChem: 14422
* ChEBI: 31431
* J-GLOBAL: J6.667B
